Non-Coding RNA Related to MAPK Signaling Pathway in Liver Cancer
Non-Coding RNA Related to MAPK Signaling Pathway in Liver Cancer. Qiuxia Wang, et al. Int J Mol Sci. 2022 Oct;23(19):11908. PMC9570382, F3

LncRNAs related to the MAPK signaling pathway in liver cancer. On the left are lncRNAs that are independently involved in a specific MAPK signaling pathway and impact the development of liver cancer. LncRNAs involved in multiple MAPK signaling pathways are shown on the right. Some lncRNAs can bind to specific factors or mediate a particular factor to regulate a certain MAPK signaling pathway. In contrast, other lncRNAs are widely involved in several MAPK signaling pathways, affecting the progression of liver cancer.

Text mining of the figure suggests these Homo sapiens genes: HULC, H19, IGF2BP1, LINC00601, SMIM30, EZH2
